# alpha-2-HS-glycoprotein
KEGG ortholog K23409
Symbol: AHSG, FETUA

[Diseases]
Alopecia-mental retardation syndrome (H02303)

[Functional classification]
KEGG Orthology (KO) > Brite Hierarchies > Protein families: metabolism > Peptidases and inhibitors
Peptidases and inhibitors > Peptidase inhibitors > Family I25: cystatin family

[Genes in model organisms]
Homo sapiens (human): AHSG
Mus musculus (house mouse): Ahsg
Rattus norvegicus (rat): Ahsg
Danio rerio (zebrafish): ahsga, ahsgb, si:ch211-262h13.5

[Cross-references]
GO: 0004869

[References]
Lee CC et al. Human alpha 2-HS-glycoprotein: the A and B chains with a connecting sequence are encoded by a single mRNA transcript. Proc Natl Acad Sci U S A 84:4403-7 (1987) PMID:3474608
